Pathway figure: Apelin/APJ axis in AngII induced HUVECs ageing
Paper: Apelin/APJ axis improves angiotensin II-induced endothelial cell senescence through AMPK/SIRT1 signaling pathway. Rongfeng Yang, et al. Arch Med Sci. 2018 Jun;14(4):725-734. PMC6040122, Figure 5
Candidate Homo sapiens genes, from OCR of the figure and alias matching: PRKAG2, APLN, PRKAA2, SERPINE1, PRKAG1, PRKAA1, SIRT1, PRKAB2, PRKAG3, APLNR, PRKAB1

Caption: Pathway involved in the protective effect of apelin/APJ axis in AngII induced HUVECs ageing. Apelin/ APJ axis induces the phosphorylation of AMPK, causing SIRT1 activation. This process inhibits AngII-induced ROS generation and increases telomerase and finally improves AngII-induced HUVECs ageing
